# Trm cytotoxic T cells
Organism: Homo sapiens
Source: CellTypist, cell subtype

Members (13):
1. CCL4, CCL5, CD8A, CD8B, COTL1, CXCR6, GPR34, IGHA1, ITGA1, ITGAE, KLRD1, KLRK1, XCL1